SynGO synapse annotation of Myo5b
Organism: Rattus norvegicus
Type: Gene Ontology causal activity model
Rationale: Myosin Vb was highly enriched in dendritic spines and localized near glutamatergic synapses labeled by PSD-95 (Figure 1B). 3/11/2017 Pim - Myo5b is a known actin-based motor protein that has been shown to bind F-actin.. Experimental description: M&M: Hippocampal neuron cultures were prepared from E18 rat embryos co-IPs of endogenous proteins were done from whole rat brains Electrophysiology was done in brain slices from MyoVb Y119G transgenic mice or wild type FVB mice (Charles River)

Annotated activities:
1. activity of Myo5b [cell-based assay, confocal microscopy, immunodetection assay: PMID 18984164]
   occurs in: postsynaptic actin cytoskeleton (part of glutamatergic synapse (part of hippocampal formation)) [PMID 18984164]

2. activity of Myo5b [cell-based assay, confocal microscopy, immunodetection assay: PMID 18984164]
   occurs in: postsynaptic actin cytoskeleton (part of Schaffer collateral - CA1 synapse) [PMID 18984164]

Gene products: Myo5b